A KEGG ortholog group

## Pathways
- Plant-pathogen interaction (map04626)

Name of this ortholog: race-specific elicitor A9
KEGG ortholog K13445
Symbol: AVR9
